# chitin degradation locus of Vibrio cholerae (PUL0012)

Experimentally studied polysaccharide utilization locus (dbCAN-PUL).
Substrate: chitin
Direction: degradation
Organism: Vibrio cholerae
Genome: NC_002505.1, 642814-661623
Loci: VC_RS03095-VC_RS03145 (VC0611-VC0622)
Evidence: enzyme activity assay
PMID: 28683122
CAZyme families: GH20,GH9,GH94
Paper: The nucleoid occlusion protein SlmA is a direct transcriptional activator of chitobiose utilization in Vibrio cholerae. 28683122, PLoS Genet. 2017 Jul 6;13(7):e1006877. doi: 10.1371/journal.pgen.1006877. eCollection 2017 Jul.

Chitin utilization by the cholera pathogen Vibrio cholerae is required for its persistence and evolution via horizontal gene transfer in the marine environment. Genes involved in the uptake and catabolism of the chitin disaccharide chitobiose are encoded by the chb operon. The orphan sensor kinase ChiS is critical for regulation of this locus, however, the mechanisms downstream of ChiS activation that result in expression of the chb operon are poorly understood. Using an unbiased transposon mutant screen, we uncover that the nucleoid occlusion protein SlmA is a regulator of the chb operon. SlmA has not previously been implicated in gene regulation. Also, SlmA is a member of the TetR family of proteins, which are generally transcriptional repressors. In vitro, we find that SlmA binds directly to the chb operon promoter, and in vivo, we show that this interaction is required for transcriptional activation of this locus and for chitobiose utilization. Using point mutations that disrupt distinct functions of SlmA, we find that DNA-binding, but not nucleoid occlusion, is critical for transcriptional activation. This study identifies a novel role for SlmA as a transcriptional regulator in V. cholerae in addition to its established role as a cell division licensing factor.

Genes in order:

VC_RS03095, 1-1413 (-): phosphoglucomutase/phosphomannomutase family protein
VC_RS03100, 1536-3941 (-): CAZyme, GH94
VC_RS03105, 4060-5973 (-): CAZyme, GH20
VC_RS03110, 5970-6854 (-): glucosamine kinase GspK
VC_RS03115, 6851-8575 (-): CAZyme, GH9
VC_RS03120, 8632-9627 (-): transporter, TC 3.A.1.5.20
VC_RS03125, 9670-10653 (-): transporter, TC 3.A.1.5.15
VC_RS03130, 10656-11681 (-): transporter, TC 3.A.1.5.14
VC_RS03135, 11684-12670 (-): transporter, TC 3.A.1.5.16
VC_RS03140, 12840-14510 (-): transporter, TC 3.A.1.5.7
VC_RS03145, 15421-18810 (-): signal transduction protein, HisKA,HATPase_c,Response_reg,PAS